rimcazole
Homo sapiens, Comparative Toxicogenomics Database, MeSH C034931

Rimcazole results in decreased activity of protein:
- KCNH2 (PMID 28551711)

Interactions in context:
- rimcazole affects the localization of and results in increased activity of NR1I3 protein (PMID 30247703)
- RELA results in increased susceptibility to rimcazole (PMID 21737676)
